Organisms with evidence: Bacillus subtilis subsp. subtilis str. 168, Homo sapiens, Saccharomyces cerevisiae, Escherichia coli str. K-12 substr. MG1655, Arabidopsis thaliana, Thermococcus kodakarensis
Source: MetaCyc

Reactions in order:
1. H+ + H2O + cytidine => uridine + ammonium (EC 3.5.4.5)
   enzyme: cytidine deaminase [Bacillus subtilis], encoded by cdd (BSU25300); cofactors: Zn2+
   enzyme: cytidine deaminase [Homo sapiens], encoded by CDA (P32320)
   enzyme: cytidine deaminase [Saccharomyces cerevisiae], encoded by CDD1 (YLR245C); cofactors: Zn2+
   enzyme: cytidine deaminase [Escherichia coli], encoded by cdd (b2143); cofactors: Zn2+; inhibited by 5-fluoropyrimidin-2-one-ribonucleoside (competitive), pyrimidin-2-one-ribonucleoside (competitive); located in cytosol
   enzyme: cytidine deaminase [Arabidopsis thaliana], encoded by CDA1 (At2g19570); cofactors: Zn2+; inhibited by ammonium (competitive), uridine (competitive), o-phenanthroline
2. uridine + ATP => H+ + UMP + ADP (EC 2.7.1.48)
   enzyme: uridine kinase, gene not recorded
   enzyme: uridine kinase [Saccharomyces cerevisiae], encoded by URK1 (YNR012W)
   enzyme: uridine kinase [Homo sapiens], encoded by UCK2 (Q9BZX2), UCK1 (Q9HA47)
   enzyme: uridine kinase [Escherichia coli], encoded by udk (b2066); located in cytosol
   enzyme: uridine kinase [Arabidopsis thaliana], encoded by UKL1; located in plastid stroma
3. cytidine + ATP => CMP + ADP + H+ (EC 2.7.1.48, 2.7.1.213)
   enzyme: cytidine kinase [Homo sapiens], encoded by UCK2 (Q9BZX2), UCK1 (Q9HA47)
   enzyme: cytidine kinase [Escherichia coli], encoded by udk (b2066); located in cytosol
   enzyme: cytidine kinase [Thermococcus kodakarensis], encoded by TK1843; cofactors: Mg2+
   enzyme: cytidine kinase [Saccharomyces cerevisiae], encoded by URK1 (YNR012W)

Genes (10): cdd, CDA, CDD1, CDA1, URK1, UCK2, UCK1, udk, UKL1, TK1843

Pathway name: pyrimidine ribonucleosides salvage I

Identifier: PWY-7193
Pathway class: Pyrimidine Nucleotide Salvage
Part of: superpathway of pyrimidine ribonucleosides salvage
Linked pathways: CMP -> CMP phosphorylation; UMP -> UTP and CTP de novo biosynthesis
Expected taxonomic range: Eukaryota; Bacteria; Archaea
Key reactions: uridine kinase
